PcpS Pseudomonas aeruginosa carrier protein synthase (pcpS, PA1165)

Organism: Pseudomonas aeruginosa PAO1
Location: Unknown
General function: macromolecule biosynthetic process, enterobactin biosynthetic process
Specific function: transferase activity, magnesium ion binding, holo-[acyl-carrier-protein] synthase activity, phosphotransferase activity, for other substituted phosphate groups